Ligand: Clec2i
Organism: Mus musculus
Protein name: C-type lectin domain family 2 member I

Receptors in cell-cell communication lists:
Klrb1f (Killer cell lectin-like receptor subfamily B member 1F): listed by CellChatDB v2, ConnectomeDB2025; CLEC signalling; cell-cell contact; PMID 24223577, 12858173
Klrb1 (Killer cell lectin-like receptor subfamily B member 1): listed by CellChatDB v2; CLEC signalling; cell-cell contact; PMID 24223577
Klrb1a (Killer cell lectin-like receptor subfamily B member 1A): listed by CellChatDB v2; CLEC signalling; cell-cell contact; PMID 24223577
Klrb1b (Killer cell lectin-like receptor subfamily B member 1B allele A): listed by CellChatDB v2; CLEC signalling; cell-cell contact; PMID 24223577
Klrb1c (Killer cell lectin-like receptor subfamily B member 1C): listed by CellChatDB v2; CLEC signalling; cell-cell contact; PMID 24223577